Peptidoglycan biosynthesis in Corynebacterium kroppenstedtii (strain DSM 44385 / JCM 11950 / CIP 105744 / CCUG 35717)

Class: Cell wall biogenesis

Member: Phospho-N-acetylmuramoyl-pentapeptide-transferase, gene mraY (ckrop_0744), UniProt C4LI47, EC 2.7.8.13
  UDP-N-acetyl-alpha-D-muramoyl-L-alanyl-gamma-D-glutamyl-meso-2,6-diaminopimeloyl-D-alanyl-D-alanine + di-trans,octa-cis-undecaprenyl phosphate = di-trans,octa-cis-undecaprenyl diphospho-N-acetyl-alpha-D-muramoyl-L-alanyl-D-glutamyl-meso-2,6-diaminopimeloyl-D-alanyl-D-alanine + UMP [RHEA:28386]
  Cofactors: Mg(2+)
  Location: Cell membrane; Multi-pass membrane protein
  Evidence for the pathway: by sequence model
Member: Glutamate racemase, gene murI (ckrop_1402), UniProt C4LJY7, EC 5.1.1.3
  L-glutamate = D-glutamate [RHEA:12813]
  Evidence for the pathway: by sequence model
